Relations of Homo sapiens FOXF2 in Comparative Toxicogenomics Database, through Pathway Commons
Pathway Commons computed the links between genes from records about chemicals. Many just mean that two genes share a chemical or a treatment in the cited papers.

FOXF2 has its expression controlled by INS [PMID 28628672].
FOXF2 is affected by 2,3,7,8-tetrachlorodibenzodioxine [PMID 20055451, 29704546]; 3-isobutyl-1-methyl-7H-xanthine [PMID 28628672]; Aflatoxin B2 alpha [PMID 30157460]; CGP 52608 [PMID 28238834]; N(alpha)-methyl-L-tryptophan [PMID 31054353]; Selenium [PMID 19244175]; Vitamin E [PMID 19244175]; Zinc deficiency [PMID 19071009]; aflatoxin B1 [PMID 22100608, 27153756, 28458013]; arsenite(3-) [PMID 23974009]; benzo[a]pyrene [PMID 27901495, 32234424]; bisphenol F [PMID 28628672]; cadmium atom [PMID 24376830]; calcitriol [PMID 26485663]; cisplatin [PMID 19561079, 27392435]; copper(II) oxide [PMID 22077320]; copper(II) sulfate [PMID 19549813]; curcumin [PMID 15713895]; dexamethasone [PMID 28628672]; dibenz[a,h]anthracene [PMID 27322209]; hydrogen peroxide [PMID 18951874]; indometacin [PMID 28628672]; methylmercury chloride [PMID 28001369]; nickel sulfate [PMID 22714537]; silicon dioxide [PMID 25895662].
FOXF2 is affected by sodium arsenite [PMID 28595984, 34032870]; theophylline [PMID 18951874]; triclosan [PMID 30510588]; valproic acid [PMID 17292431, 25979313, 29154799].
FOXF2 is in a complex with RORA.